Target: TRPV2
Class: voltage-gated ion channel
Family: Transient Receptor Potential channels (TRP)
Genes: human TRPV2; mouse Trpv2; rat Trpv2

Ligands:
1. Approved drug: Δ9-tetrahydrocannabinol (activator, activation, non-selective; pEC50 4.8; rat; PMID 18550765)
2. Approved drug: cannabidiol (activator, activation, non-selective; pEC50 4.5; human; PMID 18550765)
3. Approved drug: cannabidiol (activator, activation; pEC50 5.4; rat; PMID 18550765)
4. Approved drug: probenecid (activator, activation, non-selective; pEC50 4.5; rat; PMID 17850966)
5. Approved drug: amiloride (channel blocker, non-selective; human)
6. Approved drug: fampridine (channel blocker, inhibition; mouse; PMID 17673572)
7. Approved drug: loratadine (channel blocker, inhibition, selective; pIC50 5.5; human; PMID 35714693)
8. Approved drug: tranilast (channel blocker, inhibition; pIC50 4.0-5.0; human; PMID 9292225)
9. 2-APB (activator, agonist, non-selective; pEC50 3.8-3.9; mouse; PMID 15194687, 17673572)
10. 2-APB (activator, non-selective; pEC50 5.0; rat; PMID 17395593, 18550765)
11. cannabinol (activator, activation; pEC50 4.1; rat; PMID 18550765)
12. diphenylboronic anhydride (activator, agonist, non-selective; mouse; PMID 15722340, 17673572)
13. insulin-like growth factor 1 [Igf1] (activator, agonist; mouse; PMID 10559903)
14. lysophosphatidylcholine (activator, activation; mouse; PMID 21147993, 19321128)
15. lysophosphatidylinositol (activator, activation; mouse; PMID 19321128)
16. neuropeptide head activator (activator, agonist; mouse; PMID 11707512)
17. HKC54 (channel blocker, inhibition; pIC50 6.4; human; PMID 41879799)
18. La3+ (channel blocker, non-selective; human)
19. SET2 (channel blocker, selective; pIC50 6.3; human; PMID 30620187)
20. SKF96365 (channel blocker, non-selective; pIC50 4.0; human; PMID 17673572)
21. TRIM (channel blocker, inhibition; mouse; PMID 17673572)
22. citral (channel blocker, inhibition; rat; PMID 18461159)
23. ruthenium red (channel blocker, antagonist; pIC50 6.2; mouse; PMID 10201375)
24. ruthenium red (channel blocker, non-selective; pIC50 6.2; human)
25. tetraethylammonium (channel blocker, inhibition; mouse; PMID 17673572)